puz (ZFIN:ZDB-GENE-070117-2287)
Organism: Danio rerio
Type: Gene Ontology causal activity model

Annotated activities:
- ZDB-GENE-070117-2287 acts causally upstream of or within developmental pigmentation [PMID 9007256]